Scribble_complex_DLG3-LLGL1_variant
Type: complex
Organism: Homo sapiens
Identifier: SIGNOR-C507
Members: SCRIB, LLGL1, DLG3

Curated causal relations that act on it:
1. DLG3 (MAGUK scaffold protein DLG3) is a component of Scribble_complex_DLG3-LLGL1_variant (complex).
  Evidence (PMID 23397623; Homo sapiens): The Scribble polarity complex or module is one of the three polarity modules that regulate cell polarity in multiple epithelia including blood-tissue barriers. This protein complex is composed of Scribble, Lethal giant larvae (Lgl) and Discs large (Dlg), which are well conserved across species from fruitflies and worms to mammals.
2. LLGL1 (Lethal(2) giant larvae protein homolog 1) is a component of Scribble_complex_DLG3-LLGL1_variant (complex).
  Evidence (PMID 23397623; Homo sapiens): The Scribble polarity complex or module is one of the three polarity modules that regulate cell polarity in multiple epithelia including blood-tissue barriers. This protein complex is composed of Scribble, Lethal giant larvae (Lgl) and Discs large (Dlg), which are well conserved across species from fruitflies and worms to mammals.
3. SCRIB (Protein scribble homolog) is a component of Scribble_complex_DLG3-LLGL1_variant (complex).
  Evidence (PMID 23397623; Homo sapiens): The Scribble polarity complex or module is one of the three polarity modules that regulate cell polarity in multiple epithelia including blood-tissue barriers. This protein complex is composed of Scribble, Lethal giant larvae (Lgl) and Discs large (Dlg), which are well conserved across species from fruitflies and worms to mammals.